RHEA:61848: cholesterol + UDP-alpha-D-glucose = cholesteryl 3-beta-D-glucoside + UDP + H(+)

Left side:
- cholesterol: CHEBI:16113; formula C27H46O, charge 0; SMILES CC(C)CCC[C@@H](C)[C@H]1CC[C@H]2[C@@H]3CC=C4C[C@@H](O)CC[C@]4(C)[C@H]3CC[C@]12C
- UDP-alpha-D-glucose [UDP-α-D-glucose(2−)]: CHEBI:58885; formula C15H22N2O17P2, charge -2; SMILES O=c1ccn([C@@H]2O[C@H](COP(=O)([O-])OP(=O)([O-])O[C@H]3O[C@H](CO)[C@@H](O)[C@H](O)[C@H]3O)[C@@H](O)[C@H]2O)c(=O)[nH]1
Right side:
- cholesteryl 3-beta-D-glucoside [cholesteryl β-D-glucoside]: CHEBI:17495; formula C33H56O6, charge 0; SMILES CC(C)CCC[C@@H](C)[C@H]1CC[C@H]2[C@@H]3CC=C4C[C@@H](O[C@@H]5O[C@H](CO)[C@@H](O)[C@H](O)[C@H]5O)CC[C@]4(C)[C@H]3CC[C@]12C
- UDP [UDP(3−)]: CHEBI:58223; formula C9H11N2O12P2, charge -3; SMILES O=c1ccn([C@@H]2O[C@H](COP(=O)([O-])OP(=O)([O-])[O-])[C@@H](O)[C@H]2O)c(=O)[nH]1
- H(+) [hydron]: CHEBI:15378; formula H, charge 1; SMILES [H+]
Reaction SMILES (left to right): [H][C@@]12C/C=C3/C[C@@H](O)CC[C@]3(C)[C@@]1([H])CC[C@@]1(C)[C@@]2([H])CC[C@]1([H])[C@H](C)CCCC(C)C.O=C1C=CN([C@@H]2O[C@H](COP(=O)([O-])OP(=O)([O-])O[C@H]3O[C@H](CO)[C@@H](O)[C@H](O)[C@H]3O)[C@@H](O)[C@H]2O)C(=O)N1>>[H][C@@]12CC=C3C[C@@H](O[C@@H]4O[C@H](CO)[C@@H](O)[C@H](O)[C@H]4O)CC[C@]3(C)[C@@]1([H])CC[C@@]1(C)[C@@]2([H])CC[C@]1([H])[C@H](C)CCCC(C)C.O=C1C=CN([C@@H]2O[C@H](COP(=O)([O-])OP(=O)([O-])[O-])[C@@H](O)[C@H]2O)C(=O)N1.[H+]
Status: approved, chemically balanced.
Gene Ontology function: GO:0016906 sterol 3-beta-glucosyltransferase activity
Cross-references: MetaCyc RXN-12127
Specific form of: a sterol + UDP-alpha-D-glucose = a sterol 3-beta-D-glucoside + UDP + H(+) (RHEA:22724)

Literature: PMID:17324374, PMID:28649260, PMID:17293176
